Curated chemical-gene interactions, Comparative Toxicogenomics Database
Organism: organism not stated

Interactions in context:
- the compound binds to and results in decreased activity of ADORA1 protein (PMID 18079280)

Compound: 8-cyclopentyl-3-(3-((4-(fluorosulfonyl)benzoyl)oxy)propyl)-1-propylxanthine (MeSH C100640)
